MNXR200209: reaction in the MetaNetX namespace

Reaction: 11-Carbonyl-20beta-hydroxycucurbitadienol (MNXM1556133) + a reduced flavin (MNXM728238) + O2 (MNXM735438) = 11-Carbonyl-2beta,20beta-dihydroxycucurbitadienol (MNXM1556134) + an oxidized flavin (MNXM729100) + H2O (WATER)
Not balanced or not checked.
Compounds:
- 11-Carbonyl-20beta-hydroxycucurbitadienol (MNXM1556133; keggC:C22436), C30H48O3, charge 0, SMILES CC(C)=CCC[C@](C)(O)[C@H]1CC[C@@]2(C)[C@@H]3CC=C4[C@@H](CC[C@H](O)C4(C)C)[C@]3(C)C(=O)C[C@]12C
- a reduced flavin (MNXM728238; chebi:62787), C12H11N4O2*, charge 0, SMILES [*]N1C2=CC(C)=C(C)C=C2NC2=C1NC(=O)NC2=O
- O2 (MNXM735438; chebi:15379), O2, charge 0, SMILES O=O
- 11-Carbonyl-2beta,20beta-dihydroxycucurbitadienol (MNXM1556134; keggC:C22437), C30H48O4, charge 0, SMILES CC(C)=CCC[C@](C)(O)[C@H]1CC[C@@]2(C)[C@@H]3CC=C4[C@@H](C[C@H](O)[C@H](O)C4(C)C)[C@]3(C)C(=O)C[C@]12C
- an oxidized flavin (MNXM729100; chebi:60531), C12H8N4O2*, charge -1, SMILES [*]N1C2=CC(C)=C(C)C=C2N=C2C(=O)[N-]C(=O)N=C21
- H2O (WATER; mnx:WATER), H2O, charge 0, SMILES [H]O[H]
EC numbers: 1.14.14

The same reaction in each source database:
- MetaCyc RXN-23686: 20beta-hydroxy-11-oxocucurbitadienol + a reduced [NADPH-hemoprotein reductase] + dioxygen => 2beta,20beta-dihydroxy-11-oxocucurbitadienol + an oxidized [NADPH-hemoprotein reductase] + H2O
